foxc1b (ZFIN:ZDB-GENE-010302-2)
Organism: Danio rerio
Type: Gene Ontology causal activity model

Annotated activities:
- foxc1b acts causally upstream of or within cartilage development [mutant phenotype: PMID 29777011]
- foxc1b acts causally upstream of or within cerebellum vasculature development [genetic interaction: PMID 25250569]
- foxc1b acts causally upstream of or within neural crest cell migration [genetic interaction: PMID 25250569]
- foxc1b acts causally upstream of or within regulation of platelet-derived growth factor receptor-alpha signaling pathway [genetic interaction: PMID 25250569]
- foxc1b acts causally upstream of or within vasculature development [genetic interaction: PMID 19070576]
- foxc1b acts causally upstream of or within embryonic retina morphogenesis in camera-type eye [genetic interaction: PMID 30684501]
- foxc1b acts causally upstream of or within blood vessel development [genetic interaction: PMID 19458328]
- foxc1b acts causally upstream of or within regulation of vascular permeability [genetic interaction: PMID 21282189]
- foxc1b acts causally upstream of or within camera-type eye development [genetic interaction: PMID 17000708]